Pathway figure: – IGF-I/Insulin PI3K/AKT signaling pathway
Paper: The insulin like growth factor and binding protein family: Novel therapeutic targets in obesity & diabetes. Natalie J. Haywood, et al. Mol Metab. 2019 Jan;19:86-96. PMC6323188, F2

Caption: – IGF-I/Insulin PI3K/AKT signaling pathway. Insulin elicits a diverse array of biological responses by binding to its specific receptor. The insulin receptor (IR) belongs to a subfamily of receptor tyrosine kinases that includes the IGF type 1 receptor (IGF-1R). These two receptors can form hybrids. These receptors are tetrameric proteins consisting of two alpha and two beta subunits that function as allosteric enzymes in which the alpha subunit inhibits the tyrosine kinase activity of the beta subunit. Once IGF-I or insulin is bound the receptor, autophosphorylation occurs. This provides docking sites for IRS (Insulin Receptor Substrates), which, in turn, are phosphorylated. Tyrosine-phosphorylated IRS then displays binding sites for numerous signaling partners. PI3K phosphorylates PIP2 to PIP3 (Phosphatidylinositol −3, 4, 5-Triphosphate). Akt possesses a domain that interacts directly with PIP3. Akt is required for insulin-stimulated glucose transport. GLUT4 (Glucose Transporter Protein-4) is ultimately translocated from an intracellular compartment to the plasma membrane, which results in increased glucose uptake.
